Organism: Homo sapiens
Source: OmniPath curated transcription factor targets

Targets, with the resources that list them (1):
- CDKN2B (cyclin dependent kinase inhibitor 2B): SIGNOR; PMID 26470845

Transcription factor: BAP1 (BRCA1 associated deubiquitinase 1)
